trpa1b (ZFIN:ZDB-GENE-050106-1)
GO-CAM causal activity model. Organism: Danio rerio.

Annotated activities:
- trpa1b has channel activity [direct assay: PMID 28928472]
- trpa1b has intracellularly gated calcium channel activity [direct assay: PMID 27874100]
- trpa1b has ligand-gated monoatomic ion channel activity [direct assay: PMID 18829968]
- trpa1b has mechanosensitive monoatomic ion channel activity [sequence similarity: PMID 15483558]
- trpa1b acts causally upstream of or within detection of chemical stimulus involved in sensory perception [direct assay: PMID 18829968]
- trpa1b acts causally upstream of or within not response to fatty acid [direct assay: PMID 22723860]
- trpa1b acts causally upstream of or within sensory perception of chemical stimulus [direct assay: PMID 29561265]
- trpa1b acts causally upstream of or within not detection of mechanical stimulus involved in sensory perception [genetic interaction: PMID 18829968]
- trpa1b acts causally upstream of or within monoatomic ion transmembrane transport [direct assay: PMID 18829968]
- trpa1b acts causally upstream of or within detection of chemical stimulus involved in sensory perception of pain [genetic interaction: PMID 18829968]
- trpa1b acts causally upstream of or within not detection of temperature stimulus involved in thermoception [genetic interaction: PMID 18829968]
- trpa1b acts causally upstream of or within chemosensory behavior [mutant phenotype: PMID 24155313]
- trpa1b acts causally upstream of or within detection of mechanical stimulus involved in sensory perception [sequence similarity: PMID 15483558]
Other statements:
- trpa1b (located in membrane) [sequence similarity: PMID 15483558]